Stem cell response to matrix stiffness by integin, cytoskeleton and signal transduction crosstalk
Mechanism of regulation of stem cell differentiation by matrix stiffness. Hongwei Lv, et al. Stem Cell Res Ther. 2015;6(1):103. PMC4445995, F2

Stem cell response to matrix stiffness by integin, cytoskeleton and signal transduction crosstalk. (A) Integrin binding and cytoskeletal organization of stem cells seeded on substrates with varying stiffness. Left: on soft matrix stem cells present small spreading area, poorly defined actin cytoskeleton, low levels of lamin-A and detachment of focal adhesion complexes, associated with the uptake of integrins. Middle: on topographical substrates with medium stiffness, cells develop enlongated focal adhesions, intermediate levels of lamin-A, and well-aligned stress fibers with a spindle-shaped morphology. Right: stem cells cultured on rigid matrices display a large spreading size, prominent stress fibers and enhanced focal adhesion assembly, as well as high levels of lamin-A. BMP, bone morphogenetic protein; BMPR, bone morphogenetic protein receptor; RTK, receptor tyrosine kinase. (B) Crosstalk between signal transduction pathways induced by matrix stiffness to modulate stem cell lineage specification. Left: blocking of BMP/Smad signaling by enhanced uptake of β1 integrin through caveolae/raft-dependent endocytosis on soft matrix drives mesenchymal stem cell (MSC) neurogenic differentiation; lamin-A inhibits adipogenic differentiation by suppressing the , sterol regulatory element-binding transcription factor 1 (SREBP1) transcriptional pathway; blocking of integrin-mediated extracellular signal-regulated kinase (ERK)/mitogen-activated protein kinase (MAPK) signaling, which may activate AP-1 by stimulation of Jun N-terminal kinase (JNK), leads to keratinocyte differentiation of epidermal stem cells. Middle: on topographical substrates with medium stiffness, MSCs employ β3 integrin-RhoA-Rho associated kinase (ROCK)-myosin light chain kinase (MLCK) pathways to promote actin filament bundling and stress fiber contraction to create appropriate cytoskeletal tension, which further influences myogenic gene expression; medium stiffness acts through β1 integrin, causing a reduction of p190RhoGAP, which results in nuclear localization of GATA2 and TFII-1 in a RhoA-independent manner, ultimately leading to endothelial differentiation of cardiac stem cells; nuclear localization of GATA2 inhibits Yes-associated protein 1 (YAP1) signaling that drives osteogenesis on stiff matrices. Right: on stiff matrix the α2-integrin-ROCK-FAK-ERK1/2 axis is shown to increase RUNX2 activity, leading to osteoblast differentiation of MSCs; Ras pathway regulates phosphorylation levels of Smad1/5/8, ERK1/2 and AKT during osteogenic differentiation; the retinoic acid (RA) pathway enhances lamin-A transcription, but feedback by lamin-A indirectly modulates nuclear localization of RA receptor gamma (RARG), which can be inhibited by RA and promotes RUNX2 activity on stiff substrates; lamin-A also co-regulates SRF and YAP1 to drive osteogenesis; SRF signaling in turn affects stress fiber contractility; increased intracellular Ca2+ ion concentration on rigid matrix may contribute to cytoskeleton tension through the activation of MLCK. Broken lines, unknown or putative signaling; solid lines, as in published. Arrows indicate activation, blocked lines inhibition.

Candidate Homo sapiens genes, from OCR of the figure and alias matching: GATA2, RHOA, GRB2, YAP1, SF, RARG, SRF, MAP2, GATA4, RUNX2
